Reaction catalysed:
- 2 3-phenylpyruvate + 2 ATP = polyporic acid + 2 AMP + 2 diphosphate + H(+)
Rhea reactions: 2 3-phenylpyruvate + 2 ATP = polyporic acid + 2 AMP + 2 diphosphate + H(+) (RHEA:72883)
Pathways recorded on its proteins:
- Secondary metabolite biosynthesis (1)

Swiss-Prot proteins (1 in 1 organisms):
- Ascocoryne sarcoides (Purple jellydisc fungus) (Bulgaria sarcoides): acyN (P9WES4)

This is EC 6.4.1.11, polyporic acid synthase.
Class: Ligases (EC 6.-.-.-) > Forming carbon-carbon bonds (EC 6.4.-.-) > Forming carbon-carbon bonds (EC 6.4.1.-)
Comments:
- Requires Mg(2+).
- The enzyme, found in mushrooms of the Basidiomycota and Ascomycota phyla, is a non-ribosomal peptide synthase-like enzyme comprising three domains - an adelylation (A) domain, an ayl-carrier protein (ACP) domain, and a thioesterase (TE) domain.
- The enzyme activates 3-phenyl-2-oxopropanoate by adenylation and catalyzes the dimerization/cyclization of two such molecules to form polyporic acid.
- Polyporic acid is a precursor for assorted metabolites produced by the fungi, such as the corticins.
